Text mining of the figure suggests these Homo sapiens genes: SUCO, PDE4A, RAPGEF3, TGFB1, TGFB2, TGFB3, ACTA1, COL1A1, COL11A1

Caption: A schematic diagram. In TGF-β activated buccal mucosal fibroblast, arecoline increased the PDE4A activity, therefore inhibiting the cAMP/Epac1 pathway and promoting the oral submucous fibrosis.
Paper: Arecoline Enhances Phosphodiesterase 4A Activity to Promote Transforming Growth Factor-β-Induced Buccal Mucosal Fibroblast Activation via cAMP-Epac1 Signaling Pathway. Bo Zhang, et al. Front Pharmacol. 2021;12:722040. PMC8606562, F6
Pathway figure: Arecoline Enhances Phosphodiesterase 4A Activity to Promote Transforming Growth Factor-Beta-Induced Buccal Mucosal Fibroblast Activation via cAMP-Epac1 Signaling Pathway
